The Bursal Disease Virus Pore-Forming Peptide, Pep46 (Pep46) Family (TC 1.A.59)
============================================================

Transporter Classification Database family. Class 1: Channels/Pores; subclass 1.A: α-Type Channels. 3 transport systems.

1.A.59.1.1  The pore-forming peptide, Pep46 (derived from the structural polyprotein (PP) precursor (1012 aas) (Galloux et al. 2007). The 3-D NMR structure of Pep46 is known: Acc# 2IMUA (Galloux et al. 2010).
  Example: PP precursor of Pep46 of Infectious Bursal Disease Virus (P61825) [Viruses]
  Substrates: ion
  Protein: P61825 - Structural polyprotein - Avian infectious bursal disease virus (IBDV) (Gumboro disease virus) - Virion
  Structures: 2GSY, 2IMU, 3FBM
  PMIDs: 10600604, 12388690, 16809295, 17488723, 19144647
  Pfam: PF01766, PF01767, PF01768

1.A.59.1.2  Pore-forming 46 aa peptide with 1 TMS. The NMR structure is known (Galloux et al. 2010).
  Example: Pep46 of Infectious Bursal Disease Virus (Ibdv)
  Substrates: ion
  Protein: 2IMU_A - A Chain A, Structural polyprotein (PP) p1 - unknown - 1 TMS

1.A.59.1.3  Pore-forming polyprotein fragment of 103 aas and 1 TMS
  Example: Polyprotein fragment of Aquabirnavirus genogroup VII
  Substrates: ion
  Protein: R9RZY4 - Polyprotein - Aquabirnavirus genogroup VII - 1 TMS